3-phenylpropanoate degradation in Pectobacterium atrosepticum (strain SCRI 1043 / ATCC BAA-672) (Erwinia carotovora subsp. atroseptica)

Class: Aromatic compound metabolism

Member: 4-hydroxy-2-oxovalerate aldolase, gene mhpE (ECA1429), UniProt Q6D796, EC 4.1.3.39
  (S)-4-hydroxy-2-oxopentanoate = acetaldehyde + pyruvate [RHEA:22624]
  Evidence for the pathway: by sequence model
Member: Acetaldehyde dehydrogenase, gene mhpF (ECA1428), UniProt Q6D797, EC 1.2.1.10
  acetaldehyde + NAD(+) + CoA = acetyl-CoA + NADH + H(+) [RHEA:23288]
  Function: Catalyzes the conversion of acetaldehyde to acetyl-CoA, using NAD(+) and coenzyme A. Is the final enzyme in the meta-cleavage pathway for the degradation of aromatic compounds.
  Evidence for the pathway: by sequence model
